Protein: Rela (Rela proto-oncogene, NFKB subunit)
Species: Mus musculus
Database: PhosphoSitePlus regulatory sites
Protein type: DNA-binding; Nuclear receptor co-regulator; Transcription factor
UniProt: Q04207

Modified sites with a known effect (9):
- K122 acetylation: NLGIQCVkKRDLEQA | domain RHD_DNA_bind | function: activity, induced; intracellular localization; phosphorylation | process: cell differentiation, induced; transcription, induced; transcription, inhibited; transcription, altered; signaling pathway regulation | PMID 25672970; 26391411; 27381458
- K123 acetylation: LGIQCVKkRDLEQAI | domain RHD_DNA_bind | function: intracellular localization; phosphorylation | process: cell differentiation, induced; transcription, inhibited; transcription, altered; signaling pathway regulation | PMID 26391411; 27381458
- K221 acetylation: LLCDKVQkEDIEVYF | domain RHD_dimer | process: transcription, induced | PMID 17590163
- S276 phosphorylation: SMQLRRPsDRELSEP | domain RHD_dimer | function: activity, induced; protein degradation; acetylation; molecular association, regulation; intracellular localization; protein processing | process: carcinogenesis, induced; apoptosis, altered; transcription, induced; signaling pathway regulation; transcription, altered; cell differentiation, altered; chromatin organization, altered; transcription, inhibited | protein binding: HDAC3 (disrupted); CDK9 (induced); p300 (induced); RELB (induced); CBP (induced); BRD4 (induced) | PMID 12874295; 16135789; 16192349; 17590163; 18408078; 19965984; 21900162; 29949764; 30716535; 34474272; 35530146; 36223242; 37118736; 38173372; 9150141
- K310 acetylation: KRTYETFkSIMKKSP | function: activity, induced; molecular association, regulation; intracellular localization | process: cell differentiation, inhibited; transcription, induced; transcription, altered; signaling pathway regulation; chromatin organization, altered; cell differentiation, induced; apoptosis, inhibited; transcription, inhibited | other binding: DNA (induced); DNA (disrupted) | PMID 17590163; 19103747; 19965984; 21900162; 23172686; 23555753; 23597856; 24013120; 24211200; 26226624; 26279947; 26799284; 26836609; 27507649; 30716535; 30736313; 33215396
- S311 phosphorylation: RTYETFKsIMKKSPF | function: molecular association, regulation | process: apoptosis, inhibited; transcription, induced | protein binding: p300 (induced) | PMID 12881425
- S467 phosphorylation: GVFTDLAsVDNSEFQ | function: protein degradation; ubiquitination | process: transcription, induced; translation, induced; transcription, inhibited | protein binding: COMMD1 (induced); CUL2 (induced) | note: regulate locomotor activity and energy expenditure; TNF induced degradation | PMID 19270718; 28723419
- T504 phosphorylation: EAITRLVtGSQRPPD | process: cell motility, inhibited | note: higher levels of cell proliferation with T505A mutant mouse | PMID 26853469
- S534 phosphorylation: SGDEDFSsIADMDFS | function: activity, induced; protein degradation; molecular association, regulation; intracellular localization; protein processing; phosphorylation | process: cell differentiation, inhibited; carcinogenesis, induced; cell motility, induced; apoptosis, induced; transcription, induced; signaling pathway regulation; transcription, altered; chromatin organization, altered; cell growth, induced; transcription, inhibited | protein binding: p300 (induced); p90RSK (induced) | other binding: DNA (disrupted) | PMID 15858576; 16135789; 16498455; 18056447; 19609947; 19965984; 20710027; 27555662; 31932498; 32161168; 32473126; 33537817; 33684929; 33930463; 34082382; 34161773; 34380537; 34496234; 35051616; 35210557; 35449211; 35637461; 35641033; 36081816; 36223242; 36309088; 36416450; 36938407; 37188942; 37311534; 37392853; 38173372; 38212381
